Sp3: innate immunity interactions
Curated in InnateDB. Organism: Mus musculus.

- Sp3 physically associates with Fgf10 promoter (physical association; Fgf10 DNA). chromatin immunoprecipitation assay, mesenchymal cell, lung, PMID 23558680
- Sp3 physically associates with Mina promoter (physical association; Mina DNA). chromatin immunoprecipitation assay, T cell, T-cell lymphoma cell, PMID 24324617